A drug

Properties:
  Formula: (C20H24N2O2)2. H2SO4. 2H2O
  Exact mass: 782.3561
  Mol weight: 782.94

Efficacy:
  Antimalarial

Diseases:
  Malaria

Metabolism:
  Enzyme: CYP3A4
  Transporter: ABCB1

Interactions:
  Drug interaction

Class:
  Metabolizing enzyme substrate
  DG01633  CYP3A/CYP3A4 substrate
  DG02913  CYP3A4 substrate
  Transporter substrate
  DG01665  ABCB1 substrate

The drug described above: Quinine sulfate (USP)
KEGG drug D02262
Also called: Quinine sulfate hydrate (JP19); Quinine hydrogen sulfate; Coco-quinine (TN)

Classification:
  Anatomical Therapeutic Chemical (ATC) classification > P ANTIPARASITIC PRODUCTS, INSECTICIDES AND REPELLENTS > P01 ANTIPROTOZOALS > P01B ANTIMALARIALS > P01BC Methanolquinolines > P01BC01 Quinine
  USP drug classification > Antiparasitics > Antiprotozoals > Quinine
  Drug groups > Metabolizing enzyme substrate > DG01633  CYP3A/CYP3A4 substrate > DG02913  CYP3A4 substrate > DG01019  Quinine
  Drug groups > Transporter substrate > DG01665  ABCB1 substrate > DG01019  Quinine
  Antimicrobials > Antiparasitics > Antmalarials > Methanolquinoline
  Drugs listed in the Japanese Pharmacopoeia > Chemicals
  Drug metabolizing enzymes and transporters [br08309.html] > Drug metabolizing enzymes
  Drug metabolizing enzymes and transporters [br08309.html] > Drug transporters
  Pharmacogenomic biomarkers [br08341.html] > Polymorphisms and mutations affecting drug response

Comment:
  Methanolquinoline
  ATC code: P01BC01
  Chemical structure group: DG01019
  Product (DG01019): D02262<US>

Cross-references:
  CAS: 6119-70-6
  PubChem: 7849321
  ChEBI: 52251
  LigandBox: D02262
